cis-octadec-11-enoyl-[acyl-carrier protein] (cpd29680) in ModelSEED biochemistry

formula C29H53N2O8PRS, charge -1

BiGG octeACP

Formed in:
- NADH + H+ + trans-3-cis-11-vacceoyl-[acyl-carrier protein] <=> NAD + cis-octadec-11-enoyl-[acyl-carrier protein] (rxn34714)
- NADPH + H+ + trans-3-cis-11-vacceoyl-[acyl-carrier protein] <=> NADP + cis-octadec-11-enoyl-[acyl-carrier protein] (rxn34715)
- ATP + ACP + octadecenoate <=> PPi + AMP + H+ + cis-octadec-11-enoyl-[acyl-carrier protein] (rxn34744)
Consumed in:
- Glycerol-3-phosphate + 0.08 Hexadecenoyl-ACP + 0.04 Octadecanoyl-ACP + 0.06 Octadecynoyl-ACP + 1.38 Palmitoyl-ACP + 0.26 Myristoyl-ACPs + 0.06 cis-octadec-11-enoyl-[acyl-carrier protein] + 0.12 Octadecatetraenoyl-ACP (n-C18:4ACP) <=> 2 ACP + 0.02 Phosphatidate (S. typhimurium) (rxn30511)
- H2O + cis-octadec-11-enoyl-[acyl-carrier protein] <=> ACP + octadecenoate (rxn34726)
- cis-octadec-11-enoyl-[acyl-carrier protein] + 1-octadec-9-enoyl-sn-glycerol 3-phosphate <=> ACP + 1-(9Z)-octadecenoyl,2-(11Z)-octadecenoyl-sn-glycerol 3-phosphate (rxn34854)
- 2 H+ + Glycerol-3-phosphate + cis-octadec-11-enoyl-[acyl-carrier protein] <=> ACP + 1-octadec-11-enoyl-sn-glycerol 3-phosphate (rxn34963)